SENP2: innate immunity interactions
Curated in InnateDB. Organism: Homo sapiens.

- APP physically associates with SENP2 (physical association). protein array, PMID 21832049